LncRNA-GAS5/miR-221-3p/DKK2 Axis Modulates ABCB1-Mediated Adriamycin Resistance of Breast Cancer via the Wnt/Beta-Catenin Signaling Pathway
The lncRNA-GAS5/miR-221-3p/DKK2 Axis Modulates ABCB1-Mediated Adriamycin Resistance of Breast Cancer via the Wnt/β-Catenin Signaling Pathway. Zhaolin Chen, et al. Mol Ther Nucleic Acids. 2020 Mar 6;19:1434-1448. PMC7056627, GA1

Figure.

Automatic matches of the figure's words to Homo sapiens gene names (unchecked): GAS5, DKK2, CTNNB1
